Activation of c-Jun N-terminal kinase (JNK) and Forkhead box O (FOXO) and reduction of WNT pathways leading to reproductive failure: Integrated multi-OMICS approach for AOP building
Adverse outcome pathway 210, AOP-Wiki. Short name: JNK, FOXO and WNT alteration leading to reproductive failure: Multi-OMICS approach

Abstract:
Systems toxicology approach using integrated omics can provide a comprehensive insight into the mechanism of toxicity and metabolic effects when profile new chemical toxicity. The comprehensive toxic mechanism of stress response of graphene oxide was investigated in C. elegans using transcriptomics, metabolomics and lipidomics. Based on these results, we construct AOP for oxidative stress leading to reproductive failure in C. elegans. This AOP is constituted the KEs as increased oxidative stress and activation of c-Jun N-terminal kinase (JNK) and the activation of transcription factor DAF-16/FOXO, inhibition of WNT signaling, defect embryogenesis and AO as reproductive failure.

Events in order:
1. Key event: Peptide Oxidation [molecular level]
2. Key event: Activation, JNK [cellular level]
3. Key event: Activation, FOXO [cellular level]
4. Key event: Inhibition, Wnt pathway [cellular level]
5. Key event: Defect of Embryogenesis [tissue level]
6. Adverse outcome: Reproductive failure [individual level]

Causal links:
- Peptide Oxidation leads to Activation, JNK (adjacent)
- Activation, JNK leads to Activation, FOXO (adjacent)
- Activation, FOXO leads to Inhibition, Wnt pathway (adjacent)
- Inhibition, Wnt pathway leads to Defect of Embryogenesis (adjacent)
- Defect of Embryogenesis leads to Reproductive failure (adjacent)

Prototypical stressors: Graphene oxide nanoparticles

Taxa (evidence): Caenorhabditis elegans
Life stages: All life stages
Sex: Unspecific